MNXR191787: 3-oxo-arachidoyl-[acp] synthase

Reaction: O-(S-3-oxoeicosanoylpantetheine-4'-phosphoryl)-L-serine residue (MNXM10087) + CO2 (MNXM13) + CoA (MNXM727276) = malonyl-CoA (MNXM1106093) + H(+) (MNXM1) + a stearoyl-[acp] (MNXM6439)
Mass and charge balanced.
Compounds:
- O-(S-3-oxoeicosanoylpantetheine-4'-phosphoryl)-L-serine residue (MNXM10087; chebi:83440), C34H61N3O10PS*2, charge -1, SMILES [*]N[C@@H](COP(=O)([O-])OCC(C)(C)[C@@H](O)C(=O)NCCC(=O)NCCSC(=O)CC(=O)CCCCCCCCCCCCCCCCC)C([*])=O
- CO2 (MNXM13; chebi:16526), CO2, charge 0, SMILES O=C=O
- CoA (MNXM727276; chebi:57287), C21H32N7O16P3S, charge -4, SMILES CC(C)(COP(=O)([O-])OP(=O)([O-])OC[C@H]1O[C@@H](N2C=NC3=C2N=CN=C3N)[C@H](O)[C@@H]1OP(=O)([O-])[O-])[C@@H](O)C(=O)NCCC(=O)NCCS
- malonyl-CoA (MNXM1106093; chebi:57384), C24H33N7O19P3S, charge -5, SMILES CC(C)(COP(=O)([O-])OP(=O)([O-])OC[C@H]1O[C@@H](N2C=NC3=C2N=CN=C3N)[C@H](O)[C@@H]1OP(=O)([O-])[O-])[C@@H](O)C(=O)NCCC(=O)NCCSC(=O)CC(=O)[O-]
- H(+) (MNXM1; mnx:PROTON), H, charge 1, SMILES [H+]
- a stearoyl-[acp] (MNXM6439; metacycM:Stearoyl-ACPs), C32H59N3O9PS*2, charge -1, SMILES [*]N[C@@H](COP(=O)([O-])OCC(C)(C)[C@@H](O)C(=O)NCCC(=O)NCCSC(=O)CCCCCCCCCCCCCCCCC)C([*])=O
EC numbers: 2.3.1.-

The same reaction in each source database:
- ModelSEED rxn26639 (3-oxo-arachidoyl-[acp] synthase; RXN1G-368.c): Malonyl-CoA + Stearoyl-[acyl-carrier protein] = CoA + CO2 + 3-oxo-arachidoyl-ACPs
